Caption: After formation of a DSB, DNA resection results in two single-stranded overhangs and exposure of DNA homology. SSA uses annealing of large DNA sequences of homology, which leads to deletions of large fragments of DNA. By contrast, alt-EJ requires pairing of only small homologous DNA sequences (microhomologies), which can lead to deletions and/or insertions depending on how the repair is orchestrated: (i) When the annealing is stable the overhanging noncomplementary flaps are trimmed by the endonuclease complex and repair is completed by fill-in DNA synthesis and ligation, resulting in deletions of the DNA regions flanking the original break. (ii) Alternatively, translesion polymerases (such as Polυ) may extend the annealed sequences using untemplated error-prone DNA synthesis resulting in realignment at newly created micro-homologous sequences. Then the repair is completed by flap trimming, gap-filling DNA synthesis, and ligation, which results in a deletion plus insertion junction. (iii) Flap trimming followed by untemplated DNA error-prone synthesis can generate new regions of microhomology leading to insertions of DNA sequences. Abbreviations: alt-EJ, alternative end joining; DSB, double-strand break; SSA, single-strand annealing.
Paper: Repair Pathway Choices and Consequences at the Double-Strand Break. Raphael Ceccaldi, et al. Trends Cell Biol. ;26(1):52-64. PMC4862604, F5
Pathway figure: Repair Pathway Choices and Consequences at the Double-Strand Break
